UDP-N-acetylglucosamine 2-epimerase (hydrolysing)
KEGG ortholog K24257
Symbol: neuC, nnaA
EC: 3.2.1.183

Reactions catalysed:
  UDP-N-acetyl-alpha-D-glucosamine + H2O <=> N-Acetyl-D-mannosamine + UDP (R00414)

Pathways:
  O-Antigen nucleotide sugar biosynthesis (map00541)
  Metabolic pathways (map01100)
  Biosynthesis of nucleotide sugars (map01250)

Modules:
  CMP-Neu5Ac biosynthesis, bacteria, UDP-GlcNAc => CMP-Neu5Ac (M00922)

Functional classification:
  Enzymes > 3. Hydrolases > 3.2  Glycosylases > 3.2.1  Glycosidases, i.e. enzymes that hydrolyse O- and S-glycosyl compounds > 3.2.1.183  UDP-N-acetylglucosamine 2-epimerase (hydrolysing)

Cross-references:
  COG: COG0381

References:
  Lewis AL et al. Discovery and characterization of de novo sialic acid biosynthesis in the phylum Fusobacterium. Glycobiology 26:1107-1119 (2016) doi:10.1093/glycob/cww068
  Feng L et al. Structural and genetic characterization of enterohemorrhagic Escherichia coli O145 O antigen and development of an O145 serogroup-specific PCR assay. J Bacteriol 187:758-64 (2005) doi:10.1128/JB.187.2.758-764.2005
